Lipid biosynthesis
Regulation of Oligodendrocyte Functions: Targeting Lipid Metabolism and Extracellular Matrix for Myelin Repair. Davide Marangon, et al. J Clin Med. 2020 Feb;9(2):470. PMC7073561, Figure 1

Lipid biosynthesis. Schematic overview of the pathways involved in the synthesis of fatty acids (FAs), sphingolipids and glycosphingolipids. For FA biosynthesis (green box), acetyl-CoA is converted into malonyl-CoA by ACC. The repeated condensation of acetyl-CoA and malonyl-CoA by the multifunctional enzyme FASN leads to the generation of palmitic acid, a fully saturated 16-carbon FA. The synthesis of ceramides (blue box) can occur via 2 distinct pathways: the de novo pathway (white arrow), that begins with the transamination of palmitoyl-CoA by SPT via a condensation reaction with serine and the hydrolysis pathway (yellow arrow), that synthesizes ceramide utilizing sphingomyelins as substrates through the action of SMase. Furthermore, ceramides can be obtained from sphingosine, through the action of CerS, and from GalCer, through GalC. Ceramides serve as precursor for the biosynthesis of the glycosphingolipids (light blu box), sphingomyelin and sphingosine. Enzyme abbreviations: ACC, acetyl-CoA carboxylase; ASA, arylsulfatase A; CGT, UDP–galactose:ceramide galactosyltransferase; CST, cerebroside sulfotransferase; CerS, ceramide synthase; CerDase, ceramidase; FASN, fatty acid synthase; GalC, galactosylceramidase; S1Pp, S1P phosphatase; SMase, sphingomyelinase; SMS, sphingomyelin synthase; Sphk, sphingosine kinase; SPT, serine palmitoyl transferase; UGCG, UDP-glucose ceramide glycosyltransferase. Metabolite abbreviations: GalCer, galactosylceramide; GlcCer, glucosylceramide; S1P, sphingosine-1-phosphate.

Possible Homo sapiens genes, matched automatically to the figure's text: FASN, GALC, SMS, UGCG
